Organism: Homo sapiens

Steps:

1. Defective POMT2 does not transfer Man from Dol-P-Man to DAG1
Co expression of both protein O mannosyl transferases 1 and 2 (POMT1 and POMT2; CAZy family GT39) is necessary for enzyme activity, that is mediating the transfer of mannosyl residues to the hydroxyl group of serine or threonine residues of proteins such as alpha dystroglycan (DAG1; MIM:128239). DAG1 is a cell surface protein that plays an important role in the assembly of the extracellular matrix in muscle, brain, and peripheral nerves by linking the basal lamina to cytoskeletal proteins. Defects in POMT2 (MIM:607439) results in defective glycosylation of DAG1 and can cause severe congenital muscular dystrophy dystroglycanopathies ranging from a severe type A, MDDGA2 (brain and eye abnormalities; MIM:613150), through a less severe type B, MDDGB2 (congenital form with mental retardation; MIM:613156) to a milder type C, MDDGC2 (limb girdle form; MIM:603158) (Bertini et al. 2011, Wells 2013). Several mutations are known (MIM:607439), and mutations causing the severest type A2 form include R638*, T433* (van Reeuwijk et al. 2005), I444_N445insLLWQ, Y666C (Yanagisawa et al. 2009), V373F and I198N (Godfrey et al. 2007).
Failed reaction: it does not take place, and no products form. Normal inputs: DAG1(30-653) [cytosol] + DOLP-Man [cytoplasmic side of endoplasmic reticulum membrane]
Defective catalyst: POMT1:POMT2 mutants [endoplasmic reticulum membrane], lacking its normal dolichyl-phosphate-mannose-protein mannosyltransferase activity (EC 2.4.1.109)
Where:
  DOLP-Man = dolichyl beta-D-mannosyl phosphate(1-)
  POMT1:POMT2 mutants = complex of POMT1, POMT2 mutants
  POMT2 mutants = any of POMT2 I198N, POMT2 I444_N445insLLWQ, POMT2 R638*, POMT2 T433*, POMT2 V373F, POMT2 Y666C
  POMT2 I444_N445insLLWQ: with Replacement of residues 444 to 445 by ILLWQN
PMID: 23329833, 15894594, 17878207, 22172424, 19138766

Participating genes (3): DAG1, POMT1, POMT2

Pathway: Defective POMT2 causes MDDGA2, MDDGB2 and MDDGC2
Reactome R-HSA-5083629

Part of: Diseases associated with O-glycosylation of proteins

Co-expression of both protein O-mannosyl-transferases 1 and 2 (POMT1 and POMT2; CAZy family GT39) is necessary for enzyme activity, that is mediating the transfer of mannosyl residues to the hydroxyl group of serine or threonine residues of proteins such as alpha-dystroglycan (DAG1; MIM:128239). DAG1 is a cell surface protein that plays an important role in the assembly of the extracellular matrix in muscle, brain, and peripheral nerves by linking the basal lamina to cytoskeletal proteins. Defects in POMT2 (MIM:607439) results in defective glycosylation of DAG1 and can cause severe congenital muscular dystrophy dystroglycanopathies ranging from a severe type A, MDDGA2 (brain and eye abnormalities; MIM:613150), through a less severe type B, MDDGB2 (congenital form with mental retardation; MIM:613156) to a milder type C, MDDGC2 (limb girdle form; MIM:603158) (Bertini et al. 2011, Wells 2013).
PMID: 23329833, 22172424